MNXR151103: clostridial aminopeptidase

Reaction: a proteinogenic amino acid + N-terminal L-alpha-amino-acid residue = a peptide with an N-terminal L-amino acid + H2O
Not balanced or not checked.
Compounds:
- a proteinogenic amino acid (MNXM1075; metacycM:Amino-Acids-20), C2H4NO2*, charge 0, SMILES [*][C@H]([NH3+])C(=O)[O-]
- N-terminal L-alpha-amino-acid residue (MNXM729029; chebi:78597), C2H4NO*2, charge 1, SMILES [*]C(=O)[C@H]([*])[NH3+]
- a peptide with an N-terminal L-amino acid (MNXM1089811; metacycM:Protein-With-N-Terminal-L-Amino-Acid), C4H6N2O2*3, charge 1, SMILES [*]C(=O)[C@H]([*])NC(=O)[C@H]([*])[NH3+]
- H2O (WATER; mnx:WATER), H2O, charge 0, SMILES [H]O[H]
EC numbers: 3.4.11.13 (clostridial aminopeptidase); 3.4.11.22 (aminopeptidase I)

The same reaction in each source database:
- MetaCyc 3.4.11.13-RXN: a peptide with an N-terminal L-amino acid + H2O => a proteinogenic amino acid + a peptide
